Curated chemical-gene interactions, Comparative Toxicogenomics Database
Organism: Homo sapiens

Interactions in context:
- the compound inhibits the reaction [Metribolone results in increased activity of AR protein] (PMID 18324785)

Compound: Food Additives (MeSH D005503)
